IRAK4: innate immunity interactions
Curated in InnateDB. Organism: Homo sapiens.

IL1R1 physically associates with IRAK4 (physical association; IL1R1 DNA). anti tag coimmunoprecipitation, epithelial cell, embryonic kidney cell line, PMID 15905496
IRAK1 physically associates with IRAK4 (physical association). anti tag coimmunoprecipitation, epithelial cell, embryonic kidney cell line, PMID 15905496
IRAK2 physically associates with IRAK4 (physical association). Split renilla luciferase complementation, epithelial cell, embryonic kidney cell line, PMID 24973222
MYD88 physically associates with IRAK4 (physical association). anti tag coimmunoprecipitation, epithelial cell, embryonic kidney cell line, PMID 15905496